Tricarboxylic acid cycle in Campylobacter jejuni subsp. doylei (strain ATCC BAA-1458 / RM4099 / 269.97)

Class: Carbohydrate metabolism

Sub-pathway: succinate from succinyl-CoA (ligase route)
Step 1 of 1: Succinate--CoA ligase [ADP-forming] subunit beta, gene sucC (JJD26997_1397), UniProt A7H4K9, EC 6.2.1.5
  succinyl-CoA + ADP + phosphate => succinate + ATP + CoA [RHEA:17661]
  succinyl-CoA + GDP + phosphate => GTP + succinate + CoA [RHEA:22120]
  Cofactors: Mg(2+)
  Function: Succinyl-CoA synthetase functions in the citric acid cycle (TCA), coupling the hydrolysis of succinyl-CoA to the synthesis of either ATP or GTP and thus represents the only step of substrate-level phosphorylation in the TCA. The beta subunit provides nucleotide specificity of the enzyme and binds the substrate succinate, while the binding sites for coenzyme A and phosphate are found in the alpha subunit.
  Evidence for the pathway: by sequence model
